Regulon: NarP regulon
Species: Shewanella sediminis HAW-EB3
Database: RegPrecise 3
Biological process: Nitrate and nitrite respiration
Effector: Nitrite; Nitrate
Regulator family: LuxR
Regulator locus tag: Ssed_0929
Regulog: NarP - Shewanellaceae
Regulator type: Transcription factor
Regulation mode: activator (repressor)
Size: 29 genes in 14 operons
Method: comparative genomics reconstruction; positions are relative to the first gene's start codon

Regulated operons:
- napD2-napA2-napB2-napC2. Sites: TACCAAGTTAGAGGTA at -218 (score 4.4); TATCTCCTTACGAGTA at -192 (score 4.1). Genes: napD2 (Ssed_1912): Periplasmic nitrate reductase component NapD; napA2 (Ssed_1913): Periplasmic nitrate reductase precursor (EC 1.7.99.4); napB2 (Ssed_1914): Nitrate reductase cytochrome c550-type subunit; napC2 (Ssed_1915): Cytochrome c-type protein NapC.
- nrfA. Site: TACCCCCTTAGGGGTA at -100 (score 5). Genes: nrfA (Ssed_0931): Nitrite reductase, cytochrome c(552) (EC 1.7.2.2).
- ompW. Site: TATCTATAACTGGGTA at -133 (score 4). Genes: ompW (Ssed_1469): Outer membrane protein W precursor.
- Spea_3600. Site: TATCCCTTTATGGGTA at -109 (score 4.7). Genes: Spea_3600 (Ssed_0742): Predicted deca-heme c-type cytochrome.
- narK-narG-narH-narJ-narI. Site: TAGTTCTTTAGTAGTA at -235 (score 4.1). Genes: narK (Ssed_1953): Nitrate/nitrite antiporter; narG (Ssed_1954): Respiratory nitrate reductase, alpha chain (EC 1.7.99.4); narH (Ssed_1955): Respiratory nitrate reductase, beta chain (EC 1.7.99.4); narJ (Ssed_1956): Respiratory nitrate reductase, delta chain (EC 1.7.99.4); narI (Ssed_1957): Respiratory nitrate reductase, gamma chain (EC 1.7.99.4).
- napD-napA-napG-napH-napB. Site: TACCTCTTGTTGGGTA at -132 (score 4.7). Genes: napD (Ssed_3956): Periplasmic nitrate reductase component NapD; napA (Ssed_3957): Periplasmic nitrate reductase precursor (EC 1.7.99.4); napG (Ssed_3958): Periplasmic nitrate reductase, ferredoxin-type protein NapG; napH (Ssed_3959): Periplasmic nitrate reductase, polyferredoxin NapH; napB (Ssed_3960): Nitrate reductase cytochrome c550-type subunit.
- Shew_2655. Sites: TACTACTTTAGGAGTA at -176 (score 4.6); TACCTCCTTATAAGTA at -162 (score 5). Genes: Shew_2655 (Ssed_3185): Conserved hypothetical protein.
- swp_0614. Site: TACCTCTTTAGGGATA at -173 (score 5.2). Genes: swp_0614 (Ssed_3744): Cytochrome c552 precursor (EC 1.7.2.2).
- SO3059. Site: TAACGCTTTTTAAGTA at -230 (score 4.1). Genes: SO3059 (Ssed_0346): Predicted transcriptional activator.
- omp35. Site: TACTTCGTTCTAGGTA at -263 (score 4.1). Genes: omp35 (Ssed_4009): Outer membrane porin, predicted.
- Sfri_3897-Sfri_3896. Site: TACCTCTAAAGTTGTA at -159 (score 4.7). Genes: Sfri_3897 (Ssed_0273): Flavocytochrome c, flavin subunit; Sfri_3896 (Ssed_0274): Flavocytochrome c, heme submit.
- omcA. Site: TACCCCTAAAGAAATA at -209 (score 5.1). Genes: omcA (Ssed_1526): Surface localized decaheme cytochrome c lipoprotein, OmcA.
- narQ-narP. Site: TACCCCTAAGGGGGTA at -161 (score 4.9). Genes: narQ (Ssed_0930): Nitrate/nitrite sensor protein NarQ (EC 2.7.3.-); narP (Ssed_0929): Nitrate/nitrite response regulator protein NarP, LuxR family.
- mtrC-mtrA-mtrB. Site: TACCCCTTTATAAATA at -205 (score 5). Genes: mtrC (Ssed_1525): Surface localized decaheme cytochrome c lipoprotein, MtrC; mtrA (Ssed_1524): Periplasmic decaheme cytochrome c, MtrA; mtrB (Ssed_1523): Outer membrane protein, MtrB.
